# hsa-miR-196b*
Organism: Homo sapiens
Identifier: MIMAT0009201

Regulation collected from pathway and interaction resources:
1. ETS2 (Protein C-ets-2) represses transcription of hsa-miR-196b* [TransmiR; PMID 22298639]
2. GATA1 (Erythroid transcription factor) induces transcription of hsa-miR-196b* [TransmiR; PMID 24608802]
3. GFI1 (Zinc finger protein Gfi-1) represses transcription of hsa-miR-196b* [TransmiR; PMID 24334453]
4. HOXA9 (Homeobox protein Hox-A9) induces transcription of hsa-miR-196b* [TransmiR; PMID 24334453]
5. MEIS1 (Homeobox protein Meis1) induces transcription of hsa-miR-196b* [TransmiR; PMID 24334453]
6. NFE2 (Transcription factor NF-E2 45 kDa subunit) induces transcription of hsa-miR-196b* [TransmiR; PMID 24608802]
7. PBX1 (Pre-B-cell leukemia transcription factor 1) induces transcription of hsa-miR-196b* [TransmiR; PMID 24334453]